Organism: Takifugu rubripes (Japanese pufferfish) (Fugu rubripes)

Member: Probable E3 ubiquitin-protein ligase makorin-1, gene mkrn1, UniProt Q5NU14, EC 2.3.2.27
  S-ubiquitinyl-[E2 ubiquitin-conjugating enzyme]-L-cysteine + [acceptor protein]-L-lysine = [E2 ubiquitin-conjugating enzyme]-L-cysteine + N(6)-ubiquitinyl-[acceptor protein]-L-lysine.
  Function: E3 ubiquitin ligase catalyzing the covalent attachment of ubiquitin moieties onto substrate proteins.
Member: E3 ubiquitin-protein ligase makorin-2, gene mkrn2, UniProt Q5NU13, EC 2.3.2.27
  S-ubiquitinyl-[E2 ubiquitin-conjugating enzyme]-L-cysteine + [acceptor protein]-L-lysine = [E2 ubiquitin-conjugating enzyme]-L-cysteine + N(6)-ubiquitinyl-[acceptor protein]-L-lysine.
  Location: Cytoplasm. Nucleus
Member: WD repeat and SOCS box-containing protein 1, gene wsb1, UniProt Q9W5Z5
  Function: Probable substrate-recognition component of a SCF-like ECS (Elongin-Cullin-SOCS-box protein) E3 ubiquitin-protein ligase complex which mediates the ubiquitination and subsequent proteasomal degradation of target proteins.

Pathway: protein ubiquitination (protein modification) in Takifugu rubripes (Japanese pufferfish) (Fugu rubripes).
